Pathway: 1,6-anhydro-N-acetylmuramate degradation
Organism: Haemophilus influenzae (strain ATCC 51907 / DSM 11121 / KW20 / Rd)

Class: Amino-sugar metabolism

Member: Anhydro-N-acetylmuramic acid kinase, gene anmK (HI_0753), UniProt P44861, EC 2.7.1.170
  1,6-anhydro-N-acetyl-beta-muramate + ATP + H2O = N-acetyl-D-muramate 6-phosphate + ADP + H(+) [RHEA:24952]
  Evidence for the pathway: by sequence model
Member: N-acetylmuramic acid 6-phosphate etherase, gene murQ (HI_0754), UniProt P44862, EC 4.2.1.126
  N-acetyl-D-muramate 6-phosphate + H2O = N-acetyl-D-glucosamine 6-phosphate + (R)-lactate [RHEA:26410]
